Vitamin D3 (cpd03226) in ModelSEED biochemistry

formula C27H44O, charge 0, mass 384.0; SMILES C=C1CC[C@H](O)C/C1=C/C=C1\CCC[C@]2(C)[C@@H]([C@H](C)CCCC(C)C)CC[C@@H]12; InChIKey QYSXJUFSXHHAJI-YRZJJWOYSA-N

Synonyms: (+)-vitamin D3; (1S,3Z)-3-[(2E)-2-[(1R,3AR,7AS)-7A-METHYL-1-[(2R)-6-METHYLHEPTAN-2-YL]-2,3,3A,5,6,7-HEXAHYDRO-1H-INDEN-4-YLIDENE]ETHYLIDENE]-4-METHYLIDENE-CYCLOHEXAN-1-OL; (3S,5E,7E)-9,10-secocholesta-5,7,10-trien-3-ol; (3S,5Z,7E)-9,10-secocholesta-5,7,10(19)-trien-3-ol; (3beta,5E,7E)-9,10-secocholesta-5,7,10(19)-trien-3-ol; (3beta,5Z,7E)-9,10-secocholesta-5,7,10(19)-trien-3-ol; (5E)-calciol; (5E)-cholecalciferol

KEGG C05443; MetaCyc VITAMIN_D3; ChEBI 145213, 28940; BiGG vitd3

Formed in:
- H2O + Calcidiol + Oxidizedferredoxin <=> O2 + 2 H+ + Vitamin D3 + Reducedferredoxin (rxn06424, EC 1.14.13.-)
- Provitamin D3 + hn <=> Vitamin D3 (rxn11981)
- Previtamin D(3) + deltaH <=> Vitamin D3 (rxn25869)
- Provitamin D3 + photon (281 to 306 nm, UVB) <=> Vitamin D3 (rxn34616)
- Provitamin D3 + Sulfur-Acceptors <=> Vitamin D3 (rxn50502)
Consumed in:
- Vitamin D3 => Provitamin D3 (rxn02372)
- NADPH + O2 + H+ + Vitamin D3 => H2O + NADP + Calcidiol (rxn39409, EC 1.14.13.159)
- O2 + Vitamin D3 + Reduced flavin <=> H2O + H+ + Calcidiol + Flavin (rxn44356, EC 1.14.14.24)
- O2 + 2 H+ + Vitamin D3 + 2 Reduced-ferredoxins <=> H2O + Calcidiol + 2 Oxidized-ferredoxins (rxn48314)
- O2 + Vitamin D3 + reduced [NADPH--hemoprotein reductase] <=> H2O + H+ + Calcidiol + oxidized [NADPH--hemoprotein reductase] (rxn50111)
- O2 + 2 H+ + Vitamin D3 + 2 Reduced adrenodoxin <=> H2O + Calcidiol + 2 Oxidized adrenodoxin (rxn52315)
- O2 + 2 H+ + Vitamin D3 + 2 reduced [2Fe-2S]-[ferredoxin] <=> H2O + Calcidiol + 2 oxidized [2Fe-2S]-[ferredoxin] (rxn53004)
- H2O + Vitamin D3 + Sulfur-Acceptors <=> 2 H+ + Calcidiol + Donor-H2 (rxn55917)
- Vitamin D3 => Previtamin D(3) (rxn55993)
- H2O + Vitamin D3 + Acceptor <=> Calcidiol + Donor-H2 (rxn57536)